Pathway: N-glycan degradation
Organism: Arabidopsis thaliana (Mouse-ear cress)

Class: Glycan metabolism

Member: Mannosyl-oligosaccharide glucosidase GCS1, gene GCS1 (At1g67490), UniProt F4HTM3, EC 3.2.1.106
  N(4)-(alpha-D-Glc-(1->2)-alpha-D-Glc-(1->3)-alpha-D-Glc-(1->3)-alpha-D-Man-(1->2)-alpha-D-Man-(1->2)-alpha-D-Man-(1->3)-[alpha-D-Man-(1->2)-alpha-D-Man-(1->3)-[alpha-D-Man-(1->2)-alpha-D-Man-(1->6)]-alpha-D-Man-(1->6)]-beta-D-Man-(1->4)-beta-D-GlcNAc-(1->4)-beta-D-GlcNAc)-L-asparaginyl-[protein] + H2O = N(4)-(alpha-D-Glc-(1->3)-alpha-D-Glc-(1->3)-alpha-D-Man-(1->2)-alpha-D-Man-(1->2)-alpha-D-Man-(1->3)-[alpha-D-Man-(1->2)-alpha-D-Man-(1->3)-[alpha-D-Man-(1->2)-alpha-D-Man-(1->6)]-alpha-D-Man-(1->6)]-beta-D-Man-(1->4)-beta-D-GlcNAc-(1->4)-beta-D-GlcNAc)-L-asparaginyl-[protein] + beta-D-glucose [RHEA:55988]
  Location: Endoplasmic reticulum membrane; Single-pass type II membrane protein
Member: Alpha-glucosidase 2, gene GCS2 (At1g24320), UniProt Q84M89, EC 3.2.1.-
